A4GNT
Organism: Homo sapiens
Identifier: Q9UNA3
Protein name: Alpha-1,4-N-acetylglucosaminyltransferase

Regulation collected from pathway and interaction resources:
- AR (Androgen receptor) regulates transcription of A4GNT [HTRIdb; PMID 20610535]

Intercellular roles and location: intracellular, transmembrane